Cell Envelope Biosynthesis in Escherichia coli str. K-12 substr. DH10B
Subsystem of iECDH10B_1368, a genome-scale metabolic model of Escherichia coli str. K-12 substr. DH10B. It holds 135 reactions and 54 genes.

1. 3-oxoacyl-[acyl-carrier-protein] reductase (n-C4:0), EC 1.1.1.100
   Acetoacetyl-ACP + H+ + Nicotinamide adenine dinucleotide phosphate - reduced <=> (3R)-3-Hydroxyacyl-[acyl-carrier protein] + Nicotinamide adenine dinucleotide phosphate  (cytosol)
   Genes: fabG

2. 3-hydroxyacyl-[acyl-carrier-protein] dehydratase (n-C4:0), EC 4.2.1.58
   (3R)-3-Hydroxyacyl-[acyl-carrier protein] => But-2-enoyl-[acyl-carrier protein] + H2O  (cytosol)
   Genes: fabA or fabZ

3. Enoyl-[acyl-carrier-protein] reductase (NADH) (n-C4:0), EC 2.3.1.-
   But-2-enoyl-[acyl-carrier protein] + H+ + Nicotinamide adenine dinucleotide - reduced => Butyryl-ACP (n-C4:0ACP) + Nicotinamide adenine dinucleotide  (cytosol)
   Genes: fabI

4. 3-oxoacyl-[acyl-carrier-protein] synthase (n-C6:0), EC 2.3.1.86
   Butyryl-ACP (n-C4:0ACP) + H+ + Malonyl-[acyl-carrier protein] => 3-Oxohexanoyl-[acyl-carrier protein] + Acyl carrier protein + CO2  (cytosol)
   Genes: fabF or fabB

5. 3-oxoacyl-[acyl-carrier-protein] reductase (n-C6:0), EC 2.3.1.86, 2.3.1.-, 2.3.1.85, 1.1.1.100
   3-Oxohexanoyl-[acyl-carrier protein] + H+ + Nicotinamide adenine dinucleotide phosphate - reduced <=> (R)-3-Hydroxyhexanoyl-[acyl-carrier protein] + Nicotinamide adenine dinucleotide phosphate  (cytosol)
   Genes: fabG

6. 3-hydroxyacyl-[acyl-carrier-protein] dehydratase (n-C6:0), EC 2.3.1.85, 4.2.1.58, 2.3.1.86, 4.2.1.59, 2.3.1.-
   (R)-3-Hydroxyhexanoyl-[acyl-carrier protein] => H2O + Trans-Hex-2-enoyl-[acyl-carrier protein]  (cytosol)
   Genes: fabA or fabZ

7. Enoyl-[acyl-carrier-protein] reductase (NADH) (n-C6:0), EC 2.3.1.-
   H+ + Nicotinamide adenine dinucleotide - reduced + Trans-Hex-2-enoyl-[acyl-carrier protein] => Hexanoyl-ACP (n-C6:0ACP) + Nicotinamide adenine dinucleotide  (cytosol)
   Genes: fabI

8. 3-oxoacyl-[acyl-carrier-protein] synthase (n-C8:0), EC 2.3.1.86
   H+ + Hexanoyl-ACP (n-C6:0ACP) + Malonyl-[acyl-carrier protein] => 3-Oxooctanoyl-[acyl-carrier protein] + Acyl carrier protein + CO2  (cytosol)
   Genes: fabB or fabF

9. 3-oxoacyl-[acyl-carrier-protein] reductase (n-C8:0), EC 2.3.1.86, 2.3.1.-, 2.3.1.85, 1.1.1.100
   3-Oxooctanoyl-[acyl-carrier protein] + H+ + Nicotinamide adenine dinucleotide phosphate - reduced <=> (R)-3-Hydroxyoctanoyl-[acyl-carrier protein] + Nicotinamide adenine dinucleotide phosphate  (cytosol)
   Genes: fabG

10. 3-hydroxyacyl-[acyl-carrier-protein] dehydratase (n-C8:0), EC 2.3.1.85, 4.2.1.58, 2.3.1.86, 4.2.1.61, 4.2.1.59, 2.3.1.-
   (R)-3-Hydroxyoctanoyl-[acyl-carrier protein] => H2O + Trans-Oct-2-enoyl-[acyl-carrier protein]  (cytosol)
   Genes: fabA or fabZ

11. Enoyl-[acyl-carrier-protein] reductase (NADH) (n-C8:0), EC 2.3.1.-
   H+ + Nicotinamide adenine dinucleotide - reduced + Trans-Oct-2-enoyl-[acyl-carrier protein] => Nicotinamide adenine dinucleotide + Octanoyl-ACP (n-C8:0ACP)  (cytosol)
   Genes: fabI

12. 3-oxoacyl-[acyl-carrier-protein] synthase (n-C10:0), EC 2.3.1.86
   H+ + Malonyl-[acyl-carrier protein] + Octanoyl-ACP (n-C8:0ACP) => 3-Oxodecanoyl-[acyl-carrier protein] + Acyl carrier protein + CO2  (cytosol)
   Genes: fabB or fabF

13. 3-oxoacyl-[acyl-carrier-protein] reductase (n-C10:0), EC 2.3.1.86, 2.3.1.-, 2.3.1.85, 1.1.1.100
   3-Oxodecanoyl-[acyl-carrier protein] + H+ + Nicotinamide adenine dinucleotide phosphate - reduced <=> (R)-3-Hydroxydecanoyl-[acyl-carrier protein] + Nicotinamide adenine dinucleotide phosphate  (cytosol)
   Genes: fabG

14. 3-hydroxyacyl-[acyl-carrier-protein] dehydratase (n-C10:0), EC 2.3.1.85, 4.2.1.58, 4.2.1.60, 2.3.1.86, 4.2.1.61, 4.2.1.59, 2.3.1.-
   (R)-3-Hydroxydecanoyl-[acyl-carrier protein] => H2O + Trans-Dec-2-enoyl-[acyl-carrier protein]  (cytosol)
   Genes: fabA or fabZ

15. Enoyl-[acyl-carrier-protein] reductase (NADH) (n-C10:0), EC 2.3.1.-
   H+ + Nicotinamide adenine dinucleotide - reduced + Trans-Dec-2-enoyl-[acyl-carrier protein] => Decanoyl-ACP (n-C10:0ACP) + Nicotinamide adenine dinucleotide  (cytosol)
   Genes: fabI

16. 3-oxoacyl-[acyl-carrier-protein] synthase (n-C12:0), EC 2.3.1.86
   Decanoyl-ACP (n-C10:0ACP) + H+ + Malonyl-[acyl-carrier protein] => 3-Oxododecanoyl-[acyl-carrier protein] + Acyl carrier protein + CO2  (cytosol)
   Genes: fabF or fabB

17. 3-oxoacyl-[acyl-carrier-protein] reductase (n-C12:0), EC 2.3.1.86, 2.3.1.-, 2.3.1.85, 1.1.1.100
   3-Oxododecanoyl-[acyl-carrier protein] + H+ + Nicotinamide adenine dinucleotide phosphate - reduced <=> (R)-3-Hydroxydodecanoyl-[acyl-carrier protein] + Nicotinamide adenine dinucleotide phosphate  (cytosol)
   Genes: fabG

18. 3-hydroxyacyl-[acyl-carrier-protein] dehydratase (n-C12:0), EC 2.3.1.85, 4.2.1.58, 4.2.1.60, 2.3.1.86, 4.2.1.61, 4.2.1.59, 2.3.1.-
   (R)-3-Hydroxydodecanoyl-[acyl-carrier protein] => H2O + Trans-Dodec-2-enoyl-[acyl-carrier protein]  (cytosol)
   Genes: fabZ or fabA

19. Enoyl-[acyl-carrier-protein] reductase (NADH) (n-C12:0), EC 2.3.1.-
   H+ + Nicotinamide adenine dinucleotide - reduced + Trans-Dodec-2-enoyl-[acyl-carrier protein] => Dodecanoyl-ACP (n-C12:0ACP) + Nicotinamide adenine dinucleotide  (cytosol)
   Genes: fabI

20. 3-oxoacyl-[acyl-carrier-protein] synthase (n-C14:0), EC 2.3.1.86
   Dodecanoyl-ACP (n-C12:0ACP) + H+ + Malonyl-[acyl-carrier protein] => 3-Oxotetradecanoyl-[acyl-carrier protein] + Acyl carrier protein + CO2  (cytosol)
   Genes: fabB or fabF

21. 3-oxoacyl-[acyl-carrier-protein] reductase (n-C14:0), EC 2.3.1.86, 2.3.1.-, 2.3.1.85, 1.1.1.100
   3-Oxotetradecanoyl-[acyl-carrier protein] + H+ + Nicotinamide adenine dinucleotide phosphate - reduced <=> (R)-3-Hydroxytetradecanoyl-[acyl-carrier protein] + Nicotinamide adenine dinucleotide phosphate  (cytosol)
   Genes: fabG

22. 3-hydroxyacyl-[acyl-carrier-protein] dehydratase (n-C14:0), EC 2.3.1.85, 2.3.1.86, 4.2.1.61, 4.2.1.59, 2.3.1.-
   (R)-3-Hydroxytetradecanoyl-[acyl-carrier protein] => H2O + Trans-Tetradec-2-enoyl-[acyl-carrier protein]  (cytosol)
   Genes: fabA or fabZ

23. Enoyl-[acyl-carrier-protein] reductase (NADH) (n-C14:0), EC 2.3.1.-
   H+ + Nicotinamide adenine dinucleotide - reduced + Trans-Tetradec-2-enoyl-[acyl-carrier protein] => Myristoyl-ACP (n-C14:0ACP) + Nicotinamide adenine dinucleotide  (cytosol)
   Genes: fabI

24. 3-oxoacyl-[acyl-carrier-protein] synthase (n-C16:0), EC 2.3.1.86
   H+ + Malonyl-[acyl-carrier protein] + Myristoyl-ACP (n-C14:0ACP) => 3-Oxohexadecanoyl-[acyl-carrier protein] + Acyl carrier protein + CO2  (cytosol)
   Genes: fabB or fabF

25. 3-oxoacyl-[acyl-carrier-protein] reductase (n-C16:0), EC 2.3.1.86, 2.3.1.-, 2.3.1.85, 1.1.1.100
   3-Oxohexadecanoyl-[acyl-carrier protein] + H+ + Nicotinamide adenine dinucleotide phosphate - reduced <=> R-3-hydroxypalmitoyl-[acyl-carrier protein] + Nicotinamide adenine dinucleotide phosphate  (cytosol)
   Genes: fabG

26. 3-hydroxyacyl-[acyl-carrier-protein] dehydratase (n-C16:0), EC 2.3.1.85, 2.3.1.86, 4.2.1.61, 4.2.1.59, 2.3.1.-
   R-3-hydroxypalmitoyl-[acyl-carrier protein] => H2O + Trans-Hexadec-2-enoyl-[acyl-carrier protein]  (cytosol)
   Genes: fabA or fabZ

27. Enoyl-[acyl-carrier-protein] reductase (NADH) (n-C16:0), EC 1.3.1.9
   H+ + Nicotinamide adenine dinucleotide - reduced + Trans-Hexadec-2-enoyl-[acyl-carrier protein] => Nicotinamide adenine dinucleotide + Palmitoyl-ACP (n-C16:0ACP)  (cytosol)
   Genes: fabI

28. 3-oxoacyl-[acyl-carrier-protein] synthase (n-C18:0), EC 2.3.1.41
   H+ + Malonyl-[acyl-carrier protein] + Palmitoyl-ACP (n-C16:0ACP) => 3-Oxooctadecanoyl-[acyl-carrier protein] + Acyl carrier protein + CO2  (cytosol)
   Genes: fabF or fabB

29. 3-oxoacyl-[acyl-carrier-protein] reductase (n-C18:0), EC 1.1.1.100
   3-Oxooctadecanoyl-[acyl-carrier protein] + H+ + Nicotinamide adenine dinucleotide phosphate - reduced <=> (R)-3-Hydroxyoctadecanoyl-[acyl-carrier protein] + Nicotinamide adenine dinucleotide phosphate  (cytosol)
   Genes: fabG

30. 3-hydroxyacyl-[acyl-carrier-protein] dehydratase (n-C18:0), EC 4.2.1.61, 4.2.1.-, 2.3.1.-
   (R)-3-Hydroxyoctadecanoyl-[acyl-carrier protein] => H2O + Trans-octadec-2-enoyl-[acyl-carrier protein]  (cytosol)
   Genes: fabA or fabZ

31. Enoyl-[acyl-carrier-protein] reductase (NADH) (n-C18:0), EC 1.3.1.9
   H+ + Nicotinamide adenine dinucleotide - reduced + Trans-octadec-2-enoyl-[acyl-carrier protein] => Nicotinamide adenine dinucleotide + Octadecanoyl-ACP (n-C18:0ACP)  (cytosol)
   Genes: fabI

32. Enoyl-[acyl-carrier-protein] reductase (NADPH) (n-C18:0), EC 1.3.1.10
   H+ + Nicotinamide adenine dinucleotide phosphate - reduced + Trans-octadec-2-enoyl-[acyl-carrier protein] => Nicotinamide adenine dinucleotide phosphate + Octadecanoyl-ACP (n-C18:0ACP)  (cytosol)
   Genes: fabI

33. Acyl-[acyl-carrier-protein] synthetase (n-C14:0), EC 6.2.1.20
   Acyl carrier protein + ATP + Tetradecanoate (n-C14:0) => AMP + Myristoyl-ACP (n-C14:0ACP) + Diphosphate  (cytosol)
   Genes: aas and acpP

34. Fatty-acyl-ACP hydrolase, EC 3.1.2.14
   H2O + Myristoyl-ACP (n-C14:0ACP) => Acyl carrier protein + H+ + Tetradecanoate (n-C14:0)  (cytosol)
   Genes: acpH

35. Acyl-[acyl-carrier-protein] synthetase  (n-C14:1), EC 6.2.1.20
   Acyl carrier protein + ATP + Tetradecenoate (n-C14:1) => AMP + Diphosphate + Cis-tetradec-7-enoyl-[acyl-carrier protein] (n-C14:1)  (cytosol)
   Genes: aas and acpP

36. 3-oxoacyl-[acyl-carrier-protein] synthase (n-C16:1), EC 2.3.1.41
   H+ + Malonyl-[acyl-carrier protein] + Cis-tetradec-7-enoyl-[acyl-carrier protein] (n-C14:1) => 3-oxo-cis-palm-9-eoyl-[acyl-carrier protein] + Acyl carrier protein + CO2  (cytosol)
   Genes: fabB

37. 3-oxoacyl-[acyl-carrier-protein] reductase (n-C16:1), EC 1.1.1.100
   3-oxo-cis-palm-9-eoyl-[acyl-carrier protein] + H+ + Nicotinamide adenine dinucleotide phosphate - reduced => (R)-3-hydroxy-cis-palm-9-eoyl-[acyl-carrier protein] + Nicotinamide adenine dinucleotide phosphate  (cytosol)
   Genes: fabG

38. 3-hydroxyacyl-[acyl-carrier-protein] dehydratase (n-C16:1), EC 4.2.1.61
   (R)-3-hydroxy-cis-palm-9-eoyl-[acyl-carrier protein] => H2O + Trans-3-cis-9-palmitoleoyl-[acyl-carrier protein]  (cytosol)
   Genes: fabZ or fabA

39. Enoyl-[acyl-carrier-protein] reductase (NADH) (n-C16:1), EC 1.3.1.9
   H+ + Nicotinamide adenine dinucleotide - reduced + Trans-3-cis-9-palmitoleoyl-[acyl-carrier protein] => Cis-hexadec-9-enoyl-[acyl-carrier protein] (n-C16:1) + Nicotinamide adenine dinucleotide  (cytosol)
   Genes: fabI

40. 3-oxoacyl-[acyl-carrier-protein] synthase (n-C18:1), EC 2.3.1.179
   H+ + Cis-hexadec-9-enoyl-[acyl-carrier protein] (n-C16:1) + Malonyl-[acyl-carrier protein] => 3-oxo-cis-vacc-11-enoyl-[acyl-carrier protein] + Acyl carrier protein + CO2  (cytosol)
   Genes: fabF

41. 3-oxoacyl-[acyl-carrier-protein] reductase (n-C18:1), EC 1.1.1.100
   3-oxo-cis-vacc-11-enoyl-[acyl-carrier protein] + H+ + Nicotinamide adenine dinucleotide phosphate - reduced => (R)-3-hydroxy-cis-vacc-11-enoyl-[acyl-carrier protein] + Nicotinamide adenine dinucleotide phosphate  (cytosol)
   Genes: fabG

42. 3-hydroxyacyl-[acyl-carrier-protein] dehydratase (n-C18:1), EC 4.2.1.61
   (R)-3-hydroxy-cis-vacc-11-enoyl-[acyl-carrier protein] => H2O + Trans-3-cis-11-vacceoyl-[acyl-carrier protein]  (cytosol)
   Genes: fabA or fabZ

43. Enoyl-[acyl-carrier-protein] reductase (NADH) (n-C18:1), EC 1.3.1.9
   H+ + Nicotinamide adenine dinucleotide - reduced + Trans-3-cis-11-vacceoyl-[acyl-carrier protein] => Nicotinamide adenine dinucleotide + Cis-octadec-11-enoyl-[acyl-carrier protein] (n-C18:1)  (cytosol)
   Genes: fabI

44. Enoyl-[acyl-carrier-protein] reductase (NADPH) (n-C18:1), EC 1.3.1.10
   H+ + Nicotinamide adenine dinucleotide phosphate - reduced + Trans-3-cis-11-vacceoyl-[acyl-carrier protein] => Nicotinamide adenine dinucleotide phosphate + Cis-octadec-11-enoyl-[acyl-carrier protein] (n-C18:1)  (cytosol)
   Genes: fabI

45. Acyl-[acyl-carrier-protein] synthetase  (n-C16:0), EC 6.2.1.20
   Acyl carrier protein + ATP + Hexadecanoate (n-C16:0) => AMP + Palmitoyl-ACP (n-C16:0ACP) + Diphosphate  (cytosol)
   Genes: aas and acpP

46. Fatty-acyl-ACP hydrolase, EC 3.1.2.14
   H2O + Palmitoyl-ACP (n-C16:0ACP) => Acyl carrier protein + H+ + Hexadecanoate (n-C16:0)  (cytosol)
   Genes: acpH

47. Acyl-[acyl-carrier-protein] synthetase  (n-C16:1)
   Acyl carrier protein + ATP + Hexadecenoate (n-C16:1) => AMP + Cis-hexadec-9-enoyl-[acyl-carrier protein] (n-C16:1) + Diphosphate  (cytosol)
   Genes: aas and acpP

48. Fatty-acyl-ACP hydrolase, EC 3.1.2.14
   H2O + Cis-hexadec-9-enoyl-[acyl-carrier protein] (n-C16:1) => Acyl carrier protein + H+ + Hexadecenoate (n-C16:1)  (cytosol)
   Genes: acpH

49. Acyl-[acyl-carrier-protein] synthetase  (n-C18:1)
   Acyl carrier protein + ATP + Octadecenoate (n-C18:1) => AMP + Cis-octadec-11-enoyl-[acyl-carrier protein] (n-C18:1) + Diphosphate  (cytosol)
   Genes: aas and acpP

50. Acyl-[acyl-carrier-protein] synthetase  (n-C18:0), EC 6.2.1.20
   Acyl carrier protein + ATP + Octadecanoate (n-C18:0) => AMP + Octadecanoyl-ACP (n-C18:0ACP) + Diphosphate  (cytosol)
   Genes: aas and acpP

51. Acyl-[acyl-carrier-protein] synthetase  (n-C12:0), EC 6.2.1.
   Acyl carrier protein + ATP + Dodecanoate (n-C12:0) => AMP + Dodecanoyl-ACP (n-C12:0ACP) + Diphosphate  (cytosol)
   Genes: aas and acpP

52. Fatty-acyl-ACP hydrolase, EC 3.1.2.21
   Dodecanoyl-ACP (n-C12:0ACP) + H2O => Acyl carrier protein + Dodecanoate (n-C12:0) + H+  (cytosol)
   Genes: acpH

53. Acyl-[acyl-carrier-protein] synthetase  (n-C10:0), EC 6.2.1.20
   Acyl carrier protein + ATP + Decanoate (n-C10:0) => AMP + Decanoyl-ACP (n-C10:0ACP) + Diphosphate  (cytosol)
   Genes: aas and acpP

54. Fatty-acyl-ACP hydrolase, EC 3.1.2.21
   Decanoyl-ACP (n-C10:0ACP) + H2O => Acyl carrier protein + Decanoate (n-C10:0) + H+  (cytosol)
   Genes: acpH

55. Acyl-[acyl-carrier-protein] synthetase  (n-C8:0), EC 6.2.1.
   Acyl carrier protein + ATP + Octanoate (n-C8:0) => AMP + Octanoyl-ACP (n-C8:0ACP) + Diphosphate  (cytosol)
   Genes: aas and acpP

56. Fatty-acyl-ACP hydrolase, EC 3.1.2.21
   H2O + Octanoyl-ACP (n-C8:0ACP) => Acyl carrier protein + H+ + Octanoate (n-C8:0)  (cytosol)
   Genes: acpH

57. Enoyl-[acyl-carrier-protein] reductase (NADPH) (n-C16:1), EC 1.3.1.10
   H+ + Nicotinamide adenine dinucleotide phosphate - reduced + Trans-3-cis-9-palmitoleoyl-[acyl-carrier protein] => Cis-hexadec-9-enoyl-[acyl-carrier protein] (n-C16:1) + Nicotinamide adenine dinucleotide phosphate  (cytosol)
   Genes: fabI

58. Fatty-acyl-ACP hydrolase, EC 3.1.2.14
   H2O + Cis-tetradec-7-enoyl-[acyl-carrier protein] (n-C14:1) => Acyl carrier protein + H+ + Tetradecenoate (n-C14:1)  (cytosol)
   Genes: acpH

59. Enoyl-[acyl-carrier-protein] reductase (NADPH) (n-C16:0), EC 1.3.1.10
   H+ + Nicotinamide adenine dinucleotide phosphate - reduced + Trans-Hexadec-2-enoyl-[acyl-carrier protein] => Nicotinamide adenine dinucleotide phosphate + Palmitoyl-ACP (n-C16:0ACP)  (cytosol)
   Genes: fabI

60. Enoyl-[acyl-carrier-protein] reductase (NADPH) (n-C14:0), EC 2.3.1.86
   H+ + Nicotinamide adenine dinucleotide phosphate - reduced + Trans-Tetradec-2-enoyl-[acyl-carrier protein] => Myristoyl-ACP (n-C14:0ACP) + Nicotinamide adenine dinucleotide phosphate  (cytosol)
   Genes: fabI

61. Enoyl-[acyl-carrier-protein] reductase (NADPH) (n-C12:0), EC 2.3.1.86
   H+ + Nicotinamide adenine dinucleotide phosphate - reduced + Trans-Dodec-2-enoyl-[acyl-carrier protein] => Dodecanoyl-ACP (n-C12:0ACP) + Nicotinamide adenine dinucleotide phosphate  (cytosol)
   Genes: fabI

62. Enoyl-[acyl-carrier-protein] reductase (NADPH) (n-C10:0), EC 2.3.1.86
   H+ + Nicotinamide adenine dinucleotide phosphate - reduced + Trans-Dec-2-enoyl-[acyl-carrier protein] => Decanoyl-ACP (n-C10:0ACP) + Nicotinamide adenine dinucleotide phosphate  (cytosol)
   Genes: fabI

63. Trans-2-decenoyl-ACP isomerase
   Trans-Dec-2-enoyl-[acyl-carrier protein] <=> Cis-dec-3-enoyl-[acyl-carrier protein] (n-C10:1)  (cytosol)
   Genes: fabA

64. 3-oxoacyl-[acyl-carrier-protein] synthase (n-C12:1), EC 2.3.1.41
   Cis-dec-3-enoyl-[acyl-carrier protein] (n-C10:1) + H+ + Malonyl-[acyl-carrier protein] => 3-oxo-cis-dodec-5-enoyl-[acyl-carrier protein] + Acyl carrier protein + CO2  (cytosol)
   Genes: fabB

65. 3-oxoacyl-[acyl-carrier-protein] reductase (n-C12:1), EC 1.1.1.100
   3-oxo-cis-dodec-5-enoyl-[acyl-carrier protein] + H+ + Nicotinamide adenine dinucleotide phosphate - reduced => (R)-3-hydroxy-cis-dodec-5-enoyl-[acyl-carrier protein] + Nicotinamide adenine dinucleotide phosphate  (cytosol)
   Genes: fabG

66. 3-hydroxyacyl-[acyl-carrier-protein] dehydratase (n-C12:1), EC 4.2.1.61
   (R)-3-hydroxy-cis-dodec-5-enoyl-[acyl-carrier protein] => H2O + Trans-3-cis-5-dodecenoyl-[acyl-carrier protein]  (cytosol)
   Genes: fabZ or fabA

67. Enoyl-[acyl-carrier-protein] reductase (NADH) (n-C12:1), EC 1.3.1.9
   H+ + Nicotinamide adenine dinucleotide - reduced + Trans-3-cis-5-dodecenoyl-[acyl-carrier protein] => Cis-dodec-5-enoyl-[acyl-carrier protein] (n-C12:1) + Nicotinamide adenine dinucleotide  (cytosol)
   Genes: fabI

68. 3-oxoacyl-[acyl-carrier-protein] synthase (n-C14:1), EC 2.3.1.41
   Cis-dodec-5-enoyl-[acyl-carrier protein] (n-C12:1) + H+ + Malonyl-[acyl-carrier protein] => 3-oxo-cis-myristol-7-eoyl-[acyl-carrier protein] + Acyl carrier protein + CO2  (cytosol)
   Genes: fabB

69. 3-oxoacyl-[acyl-carrier-protein] reductase (n-C14:1), EC 1.1.1.100
   3-oxo-cis-myristol-7-eoyl-[acyl-carrier protein] + H+ + Nicotinamide adenine dinucleotide phosphate - reduced => (R)-3-hydroxy-cis-myristol-7-eoyl-[acyl-carrier protein] + Nicotinamide adenine dinucleotide phosphate  (cytosol)
   Genes: fabG

70. 3-hydroxyacyl-[acyl-carrier-protein] dehydratase (n-C14:1), EC 4.2.1.61
   (R)-3-hydroxy-cis-myristol-7-eoyl-[acyl-carrier protein] => H2O + Trans-3-cis-7-myristoleoyl-[acyl-carrier protein]  (cytosol)
   Genes: fabA or fabZ

71. Enoyl-[acyl-carrier-protein] reductase (NADH) (n-C14:1), EC 1.3.1.9
   H+ + Nicotinamide adenine dinucleotide - reduced + Trans-3-cis-7-myristoleoyl-[acyl-carrier protein] => Nicotinamide adenine dinucleotide + Cis-tetradec-7-enoyl-[acyl-carrier protein] (n-C14:1)  (cytosol)
   Genes: fabI

72. Enoyl-[acyl-carrier-protein] reductase (NADPH) (n-C14:1), EC 1.3.1.10
   H+ + Nicotinamide adenine dinucleotide phosphate - reduced + Trans-3-cis-7-myristoleoyl-[acyl-carrier protein] => Nicotinamide adenine dinucleotide phosphate + Cis-tetradec-7-enoyl-[acyl-carrier protein] (n-C14:1)  (cytosol)
   Genes: fabI

73. Enoyl-[acyl-carrier-protein] reductase (NADPH) (n-C12:1), EC 1.3.1.10
   H+ + Nicotinamide adenine dinucleotide phosphate - reduced + Trans-3-cis-5-dodecenoyl-[acyl-carrier protein] => Cis-dodec-5-enoyl-[acyl-carrier protein] (n-C12:1) + Nicotinamide adenine dinucleotide phosphate  (cytosol)
   Genes: fabI

74. Enoyl-[acyl-carrier-protein] reductase (NADPH) (n-C8:0), EC 2.3.1.86
   H+ + Nicotinamide adenine dinucleotide phosphate - reduced + Trans-Oct-2-enoyl-[acyl-carrier protein] => Nicotinamide adenine dinucleotide phosphate + Octanoyl-ACP (n-C8:0ACP)  (cytosol)
   Genes: fabI

75. Enoyl-[acyl-carrier-protein] reductase (NADPH) (n-C6:0), EC 2.3.1.86
   H+ + Nicotinamide adenine dinucleotide phosphate - reduced + Trans-Hex-2-enoyl-[acyl-carrier protein] => Hexanoyl-ACP (n-C6:0ACP) + Nicotinamide adenine dinucleotide phosphate  (cytosol)
   Genes: fabI

76. Enoyl-[acyl-carrier-protein] reductase (NADPH) (n-C4:0), EC 2.3.1.86
   But-2-enoyl-[acyl-carrier protein] + H+ + Nicotinamide adenine dinucleotide phosphate - reduced => Butyryl-ACP (n-C4:0ACP) + Nicotinamide adenine dinucleotide phosphate  (cytosol)
   Genes: fabI

77. D-alanine-D-alanine ligase (reversible), EC 6.3.2.4
   2 D-Alanine + ATP <=> ADP + D-Alanyl-D-alanine + H+ + Phosphate  (cytosol)
   Genes: ddlA or ddlB

78. UDP-N-acetylmuramoyl-L-alanyl-D-glutamyl-meso-2,6-diaminopimeloyl-D-alanyl-D-alanine synthetase, EC 6.3.2.10
   D-Alanyl-D-alanine + ATP + UDP-N-acetylmuramoyl-L-alanyl-D-gamma-glutamyl-meso-2,6-diaminopimelate => ADP + H+ + Phosphate + UDP-N-acetylmuramoyl-L-alanyl-D-glutamyl-meso-2,6-diaminopimeloyl-D-alanyl-D-alanine  (cytosol)
   Genes: murF

79. Phospho-N-acetylmuramoyl-pentapeptide-transferase (meso-2,6-diaminopimelate), EC 2.7.8.13
   Undecaprenyl phosphate + UDP-N-acetylmuramoyl-L-alanyl-D-glutamyl-meso-2,6-diaminopimeloyl-D-alanyl-D-alanine => Undecaprenyl-diphospho-N-acetylmuramoyl-L-alanyl-D-glutamyl-meso-2,6-diaminopimeloyl-D-alanyl-D-alanine + UMP  (cytosol)
   Genes: mraY

80. UDP-N-acetylglucosamine-N-acetylmuramyl-(pentapeptide)pyrophosphoryl-undecaprenol N-acetylglucosamine transferase, EC 2.4.1.227
   UDP-N-acetyl-D-glucosamine + Undecaprenyl-diphospho-N-acetylmuramoyl-L-alanyl-D-glutamyl-meso-2,6-diaminopimeloyl-D-alanyl-D-alanine => H+ + Undecaprenyl-diphospho-N-acetylmuramoyl-(N-acetylglucosamine)-L-ala-D-glu-meso-2,6-diaminopimeloyl-D-ala-D-ala + UDP  (cytosol)
   Genes: murG

81. Fatty-acid-CoA ligase (decanoate transport via vectoral Co-A coupling)
   ATP [cytosol] + Coenzyme A [cytosol] + Decanoate (n-C10:0) [periplasm] + H+ [periplasm] => AMP [cytosol] + Decanoyl-CoA (n-C10:0CoA) [cytosol] + H+ [cytosol] + Diphosphate [cytosol]
   Genes: fadD or ydiD

82. Fatty-acid-CoA thioesterase (decanoate), EC 3.1.2.2
   Decanoyl-CoA (n-C10:0CoA) + H2O => Coenzyme A + Decanoate (n-C10:0) + H+  (cytosol)
   Genes: tesB

83. Fatty-acid-CoA ligase (dodecanoate transport via vectoral Co-A coupling)
   ATP [cytosol] + Coenzyme A [cytosol] + Dodecanoate (n-C12:0) [periplasm] + H+ [periplasm] => AMP [cytosol] + Dodecanoyl-CoA (n-C12:0CoA) [cytosol] + H+ [cytosol] + Diphosphate [cytosol]
   Genes: ydiD or fadD

84. Fatty-acid-CoA thioesterase (dodecanoate), EC 3.1.2.2
   Dodecanoyl-CoA (n-C12:0CoA) + H2O => Coenzyme A + Dodecanoate (n-C12:0) + H+  (cytosol)
   Genes: tesB

85. Fatty-acid-CoA ligase (tetradecanoate transport via vectoral Co-A coupling)
   ATP [cytosol] + Coenzyme A [cytosol] + H+ [periplasm] + Tetradecanoate (n-C14:0) [periplasm] => AMP [cytosol] + H+ [cytosol] + Diphosphate [cytosol] + Tetradecanoyl-CoA (n-C14:0CoA) [cytosol]
   Genes: ydiD or fadD

86. Fatty-acid-CoA thioesterase (tetradecanoate), EC 3.1.2.2
   H2O + Tetradecanoyl-CoA (n-C14:0CoA) => Coenzyme A + H+ + Tetradecanoate (n-C14:0)  (cytosol)
   Genes: tesB

87. Fatty-acid-CoA ligase (tetradecenoate transport via vectoral Co-A coupling)
   ATP [cytosol] + Coenzyme A [cytosol] + H+ [periplasm] + Tetradecenoate (n-C14:1) [periplasm] => AMP [cytosol] + H+ [cytosol] + Diphosphate [cytosol] + Tetradecenoyl-CoA (n-C14:1CoA) [cytosol]
   Genes: ydiD or fadD

88. Fatty-acid-CoA thioesterase (tetradecenoate)
   H2O + Tetradecenoyl-CoA (n-C14:1CoA) => Coenzyme A + H+ + Tetradecenoate (n-C14:1)  (cytosol)
   Genes: tesB

89. Fatty-acid-CoA ligase (hexadecanoate transport via vectoral Co-A coupling)
   ATP [cytosol] + Coenzyme A [cytosol] + H+ [periplasm] + Hexadecanoate (n-C16:0) [periplasm] => AMP [cytosol] + H+ [cytosol] + Palmitoyl-CoA (n-C16:0CoA) [cytosol] + Diphosphate [cytosol]
   Genes: ydiD or fadD

90. Fatty-acid-CoA thioesterase (hexadecanoate), EC 3.1.2.22, 3.1.2.2
   H2O + Palmitoyl-CoA (n-C16:0CoA) => Coenzyme A + H+ + Hexadecanoate (n-C16:0)  (cytosol)
   Genes: tesB

91. Fatty-acid-CoA ligase (hexadecenoate transport via vectoral Co-A coupling)
   ATP [cytosol] + Coenzyme A [cytosol] + H+ [periplasm] + Hexadecenoate (n-C16:1) [periplasm] => AMP [cytosol] + H+ [cytosol] + Hexadecenoyl-CoA (n-C16:1CoA) [cytosol] + Diphosphate [cytosol]
   Genes: fadD or ydiD

92. Fatty-acid-CoA thioesterase (hexadecenoate)
   H2O + Hexadecenoyl-CoA (n-C16:1CoA) => Coenzyme A + H+ + Hexadecenoate (n-C16:1)  (cytosol)
   Genes: tesB

93. Fatty-acid-CoA ligase (octadecanoate transport via vectoral Co-A coupling)
   ATP [cytosol] + Coenzyme A [cytosol] + H+ [periplasm] + Octadecanoate (n-C18:0) [periplasm] => AMP [cytosol] + H+ [cytosol] + Diphosphate [cytosol] + Stearoyl-CoA (n-C18:0CoA) [cytosol]
   Genes: ydiD or fadD

94. Fatty-acid-CoA thioesterase (octadecanoate), EC 3.1.2.2
   H2O + Stearoyl-CoA (n-C18:0CoA) => Coenzyme A + H+ + Octadecanoate (n-C18:0)  (cytosol)
   Genes: tesB

95. Fatty-acid-CoA ligase (octadecenoate transport via vectoral Co-A coupling)
   ATP [cytosol] + Coenzyme A [cytosol] + H+ [periplasm] + Octadecenoate (n-C18:1) [periplasm] => AMP [cytosol] + H+ [cytosol] + Octadecenoyl-CoA (n-C18:1CoA) [cytosol] + Diphosphate [cytosol]
   Genes: fadD or ydiD

96. Fatty-acid-CoA thioesterase (octadecenoate)
   H2O + Octadecenoyl-CoA (n-C18:1CoA) => Coenzyme A + H+ + Octadecenoate (n-C18:1)  (cytosol)
   Genes: tesB

97. Fatty-acid-CoA ligase (hexanoate transport via vectoral Co-A coupling)
   ATP [cytosol] + Coenzyme A [cytosol] + H+ [periplasm] + Hexanoate (n-C6:0) [periplasm] => AMP [cytosol] + H+ [cytosol] + Hexanoyl-CoA (n-C6:0CoA) [cytosol] + Diphosphate [cytosol]
   Genes: fadD or ydiD

98. Fatty-acid-CoA thioesterase (hexanoate)
   H2O + Hexanoyl-CoA (n-C6:0CoA) => Coenzyme A + H+ + Hexanoate (n-C6:0)  (cytosol)
   Genes: tesB

99. Fatty-acid-CoA ligase (octanoate transport via vectoral Co-A coupling)
   ATP [cytosol] + Coenzyme A [cytosol] + H+ [periplasm] + Octanoate (n-C8:0) [periplasm] => AMP [cytosol] + H+ [cytosol] + Octanoyl-CoA (n-C8:0CoA) [cytosol] + Diphosphate [cytosol]
   Genes: fadD or ydiD

100. Fatty-acid-CoA thioesterase (octanoate)
   H2O + Octanoyl-CoA (n-C8:0CoA) => Coenzyme A + H+ + Octanoate (n-C8:0)  (cytosol)
   Genes: tesB

101. Ethanolamine ammonia-lyase, EC 4.3.1.7
   Ethanolamine => Acetaldehyde + Ammonium  (cytosol)
   Genes: eutC and eutB

102. Glucosamine-1-phosphate N-acetyltransferase, EC 2.3.1.4, 2.3.1.157
   Acetyl-CoA + D-Glucosamine 1-phosphate => N-Acetyl-D-glucosamine 1-phosphate + Coenzyme A + H+  (cytosol)
   Genes: glmU

103. UDP-N-acetylglucosamine diphosphorylase, EC 2.7.7.23
   N-Acetyl-D-glucosamine 1-phosphate + H+ + UTP => Diphosphate + UDP-N-acetyl-D-glucosamine  (cytosol)
   Genes: glmU

104. UDP-N-acetylglucosamine:undecaprenylphosphate N-acetylglucosamine -1-phosphate transferase
   UDP-N-acetyl-D-glucosamine + Undecaprenyl phosphate => UMP + Undecaprenyl diphospho N-acetyl-glucosamine  (cytosol)
   Genes: rfe

105. UDP-N-acetyl-D-mannosaminuronic acid transferase, EC 2.4.1.180
   UDP-N-acetyl-D-mannosaminouronate + Undecaprenyl diphospho N-acetyl-glucosamine => H+ + UDP + Undecaprenyl-diphospho-N-acetylglucosamine-N-acetylmannosaminuronate  (cytosol)
   Genes: rffM

106. DTDP-N-4-acetamido-4,6-dideoxy-D-galactose transferase, EC 2.4.1.325
   DTDP-4-acetamido-4,6-dideoxy-D-galactose + Undecaprenyl-diphospho-N-acetylglucosamine-N-acetylmannosaminuronate => DTDP + H+ + Undecaprenyl-diphospho N-acetylglucosamine-N-acetylmannosaminuronate-N-acetamido-4,6-dideoxy-D-galactose  (cytosol)
   Genes: rffT

107. UDP-N-acetylglucosamine 2-epimerase, EC 5.1.3.14
   UDP-N-acetyl-D-glucosamine <=> UDP-N-acetyl-D-mannosamine  (cytosol)
   Genes: rffE

108. UDP-N-acetyl-D-mannosamine oxidoreductase, EC 1.1.1.336
   H2O + 2 Nicotinamide adenine dinucleotide + UDP-N-acetyl-D-mannosamine => 3 H+ + 2 Nicotinamide adenine dinucleotide - reduced + UDP-N-acetyl-D-mannosaminouronate  (cytosol)
   Genes: rffD

109. UDP-N-acetylglucosamine 1-carboxyvinyltransferase, EC 2.5.1.7
   Phosphoenolpyruvate + UDP-N-acetyl-D-glucosamine => Phosphate + UDP-N-acetyl-3-O-(1-carboxyvinyl)-D-glucosamine  (cytosol)
   Genes: murA

110. UDP-N-acetylenolpyruvoylglucosamine reductase, EC 1.3.1.98
   H+ + Nicotinamide adenine dinucleotide phosphate - reduced + UDP-N-acetyl-3-O-(1-carboxyvinyl)-D-glucosamine => Nicotinamide adenine dinucleotide phosphate + UDP-N-acetylmuramate  (cytosol)
   Genes: murB

111. UDP-N-acetylmuramoyl-L-alanine synthetase, EC 6.3.2.8
   L-Alanine + ATP + UDP-N-acetylmuramate => ADP + H+ + Phosphate + UDP-N-acetylmuramoyl-L-alanine  (cytosol)
   Genes: murC

112. UDP-N-acetylmuramoyl-L-alanyl-D-glutamate synthetase, EC 6.3.2.9
   ATP + D-Glutamate + UDP-N-acetylmuramoyl-L-alanine => ADP + H+ + Phosphate + UDP-N-acetylmuramoyl-L-alanyl-D-glutamate  (cytosol)
   Genes: murD

113. UDP-N-acetylmuramoyl-L-alanyl-D-glutamyl-meso-2,6-diaminopimelate synthetase, EC 6.3.2.13
   Meso-2,6-Diaminoheptanedioate + ATP + UDP-N-acetylmuramoyl-L-alanyl-D-glutamate => ADP + H+ + Phosphate + UDP-N-acetylmuramoyl-L-alanyl-D-gamma-glutamyl-meso-2,6-diaminopimelate  (cytosol)
   Genes: murE

114. Glucose-1-phosphate thymidylyltransferase, EC 2.7.7.24
   DTTP + D-Glucose 1-phosphate + H+ => DTDPglucose + Diphosphate  (cytosol)
   Genes: rfbA or rffH

115. DTDPglucose 4,6-dehydratase, EC 4.2.1.46
   DTDPglucose => DTDP-4-dehydro-6-deoxy-D-glucose + H2O  (cytosol)
   Genes: rffG or rfbB

116. DTDP-4-amino-4,6-dideoxy-D-glucose transaminase, EC 2.6.1.59
   DTDP-4-dehydro-6-deoxy-D-glucose + L-Glutamate => 2-Oxoglutarate + DTDP-4-amino-4,6-dideoxy-D-galactose  (cytosol)
   Genes: rffA

117. DTDP-4-amino-4,6-dideoxy-D-glucose acetyltransferase, EC 2.3.1.210
   Acetyl-CoA + DTDP-4-amino-4,6-dideoxy-D-galactose => Coenzyme A + DTDP-4-acetamido-4,6-dideoxy-D-galactose + H+  (cytosol)
   Genes: rffC

118. DTDP-4-dehydrorhamnose 3,5-epimerase, EC 5.1.3.13
   DTDP-4-dehydro-6-deoxy-D-glucose => DTDP-4-dehydro-6-deoxy-L-mannose  (cytosol)
   Genes: rfbC

119. DTDP-4-dehydrorhamnose reductase, EC 1.1.1.133
   DTDP-4-dehydro-6-deoxy-L-mannose + H+ + Nicotinamide adenine dinucleotide phosphate - reduced => DTDP-L-rhamnose + Nicotinamide adenine dinucleotide phosphate  (cytosol)
   Genes: rfbD

120. UTP-glucose-1-phosphate uridylyltransferase (irreversible), EC 2.7.7.9, 2.7.7.64
   D-Glucose 1-phosphate + H+ + UTP => Diphosphate + UDPglucose  (cytosol)
   Genes: galU

121. UDPglucose 6-dehydrogenase, EC 1.1.1.22
   H2O + 2 Nicotinamide adenine dinucleotide + UDPglucose => 3 H+ + 2 Nicotinamide adenine dinucleotide - reduced + UDP-D-glucuronate  (cytosol)
   Genes: ugd

122. Glutamine-fructose-6-phosphate transaminase, EC 2.6.1.16
   D-Fructose 6-phosphate + L-Glutamine => D-Glucosamine 6-phosphate + L-Glutamate  (cytosol)
   Genes: glmS

123. Phosphoglucosamine mutase, EC 5.4.2.10
   D-Glucosamine 1-phosphate <=> D-Glucosamine 6-phosphate  (cytosol)
   Genes: glmM

124. Glutamate racemase, EC 5.1.1.3
   D-Glutamate <=> L-Glutamate  (cytosol)
   Genes: murI

125. Myo-inositol 1-phosphatase, EC 3.1.3.25
   H2O + 1D-myo-Inositol 1-phosphate => Myo-Inositol + Phosphate  (cytosol)
   Genes: suhB

126. Undecaprenyl-diphosphatase
   H2O + Undecaprenyl diphosphate => H+ + Phosphate + Undecaprenyl phosphate  (cytosol)
   Genes: ybjG or pgpB or bacA

127. Undecaprenyl phosphate 4-amino-4-deoxy L-arabinose synthase
   Undecaprenyl phosphate + Uridine 5''-diphospho-{beta}-4-deoxy-4-amino-L-arabinose => Undecaprenyl phosphate-4-amino-4-deoxy-L-arabinose + UDP  (cytosol)
   Genes: arnC

128. Undecaprenyl-diphosphatase (periplasm)
   H2O + Undecaprenyl diphosphate => H+ + Phosphate + Undecaprenyl phosphate  (periplasm)
   Genes: pgpB or bacA or ybjG

129. UDPgalactopyranose mutase, EC 5.4.99.9
   UDPgalactose => UDP-D-galacto-1,4-furanose  (cytosol)
   Genes: glf

130. GDP-4-dehydro-6-deoxy-D-mannose epimerase, EC 5
   GDP-4-dehydro-6-deoxy-D-mannose => GDP-4-oxo-L-fucose  (cytosol)
   Genes: fcl

131. GDP-4-oxo-L-fucose reductase, EC 1.1.1.271
   GDP-4-oxo-L-fucose + H+ + Nicotinamide adenine dinucleotide phosphate - reduced => GDP-L-fucose + Nicotinamide adenine dinucleotide phosphate  (cytosol)
   Genes: fcl

132. GDP-mannose mannosyl hydrolase
   GDP-D-mannose + H2O => GDP + H+ + D-Mannose  (cytosol)
   Genes: nudD

133. GDP-mannose phyrophosphatase, EC 3.6.1.-, 3.6.1.21
   GDP-D-mannose + H2O => GMP + 2 H+ + D-Mannose 1-phosphate  (cytosol)
   Genes: yffH

134. Mannose-1-phosphate guanylyltransferase (GDP), EC 2.7.7.22
   GDP + H+ + D-Mannose 1-phosphate => GDP-D-mannose + Phosphate  (cytosol)
   Genes: cpsB

135. GDP-D-mannose dehydratase, EC 4.2.1.47
   GDP-D-mannose => GDP-4-dehydro-6-deoxy-D-mannose + H2O  (cytosol)
   Genes: gmd

Genes: fabG, fabB, fabF, fabA, fabZ, aas, acpP, rffT, rfe, rffM, ddlA, ddlB, fabI, tesB, fadD, ydiD, eutC, eutB, acpH, glmU, rfbA, rffH, galU, fcl, nudD, yffH, glmS, murI, gmd, cpsB, glmM, mraY, suhB, rffC, rffA, rfbC, rfbD, rffG, rfbB, murD, murC, murB, ybjG, pgpB, bacA, glf, ugd, murF, arnC, murE, rffD, rffE, murA, murG